Organism: Homo sapiens
Source: DisGeNet, disease

Members (3):
1. C9, CFP, SLC11A1

Category: Meningitis, Meningococcal, Serogroup A